Pathway figure: Using PainNetworks to reproduce the NGF-TrkA signalling pathway
Paper: PainNetworks: A web-based resource for the visualisation of pain-related genes in the context of their network associations. James R. Perkins, et al. Pain. 2013 Dec;154(12):2586.e1-2586.e12. PMC3863956, F1
Text mining of the figure suggests these Homo sapiens genes: NGF, SHC1, GRB2, SOST, GAB1, HRAS, CAT

Caption: Using PainNetworks to reproduce the NGF-TrkA signalling pathway. (A) The original pathway diagram, adapted from http://pathwaymaps.com/maps/652/. (B) The pathway as reproduced by PainNetworks, created by querying the resource with the pathway members, restricting the results to only include experimentally validated direct physical interactions, and only showing interactions occurring between the query genes.
